N-Acetyl-beta-D-mannosaminyl-1,4-N-acetyl-D- glucosaminyldiphosphoundecaprenol (cpd02967) in ModelSEED biochemistry

formula C71H116N2O17P2, charge -2, mass 1330.0; SMILES CC(=O)N[C@@H]1[C@H](O[C@H]2[C@H](O)[C@@H](NC(C)=O)[C@@H](OP(=O)([O-])OP(=O)([O-])OC/C=C(/C)CC/C=C(/C)CC/C=C(/C)CC/C=C(/C)CC/C=C(/C)CC/C=C(/C)CC/C=C(/C)CC/C=C(/C)CC/C=C(\C)CC/C=C(\C)CCC=C(C)C)O[C@@H]2CO)O[C@H](CO)[C@@H](O)[C@@H]1O; InChIKey CALMUTCFVFZDOC-BHUBDZAQSA-L

Synonyms: 2-acetamido-4-O-(2-acetamido-2-deoxy-beta-D-mannopyranosyl)-2-deoxy-1-O-{[({[(2Z,6Z,10Z,14Z,18Z,22Z,26Z,30Z,34E,38E)-3,7,11,15,19,23,27,31,35,39,43-undecamethyltetratetraconta-2,6,10,14,18,22,26,30,34,38,42-undecaen-1-yl]oxy}phosphinato)oxy]phosphinato}-alpha-D-glucopyranose; ManNAc-GlcNAc-PP-undecaprenol; ManNAc-GlcNAc-PP-undecaprenol(2-); N-Acetyl-beta-D-mannosaminyl-1,4-N-acetyl-D-glucosaminyldiphosphoundecaprenol; N-acetyl-beta-D-mannosaminyl-(1->4)-N-acetyl-alpha-D-glucosaminyl di-trans,octa-cis-undecaprenyl diphosphate; N-acetyl-beta-D-mannosaminyl-(1->4)-N-acetyl-alpha-D-glucosaminyl di-trans,octa-cis-undecaprenyl diphosphate(2-); N-acetyl-beta-D-mannosaminyl-(1->4)-N-acetyl-alpha-D-glucosaminyl-diphospho-ditrans,octacis-undecaprenol; N-acetyl-beta-D-mannosaminyl-1,4-N-acetyl-D-glucosaminyldiphosphoundecaprenol

KEGG C04881; MetaCyc ACETYL-ETCETERA-GLUCOSAMINYLDIPHOSPHOUND; ChEBI 132210

Formed in:
- UDP-N-acetyl-D-mannosamine + Undecaprenyl diphospho N-acetyl-glucosamine <=> UDP + H+ + N-Acetyl-beta-D-mannosaminyl-1,4-N-acetyl-D- glucosaminyldiphosphoundecaprenol (rxn03852, EC 2.4.1.187)
Consumed in:
- 45 CDPglycerol + N-Acetyl-beta-D-mannosaminyl-1,4-N-acetyl-D- glucosaminyldiphosphoundecaprenol <=> 45 CMP + 45 H+ + Prenol-45n teichoic acid (rxn10192, EC 2.7.8.12)
- CDPglycerol + N-Acetyl-beta-D-mannosaminyl-1,4-N-acetyl-D- glucosaminyldiphosphoundecaprenol <=> CMP + H+ + prenyl-P-P-GlcNAc-ManNAc-P-Gro (rxn27283, EC 2.7.8.-, 2.7.8.44)
- CDPglycerol + N-Acetyl-beta-D-mannosaminyl-1,4-N-acetyl-D- glucosaminyldiphosphoundecaprenol <=> CMP + H+ + 4-O-[(2R)-glycerylphospho]-N-acetyl-beta-D-mannosaminyl-(1->4)-N-acetyl-alpha-D-glucosaminyl di-trans,octa-cis-undecaprenyl diphosphate (rxn50241)
- 2 UDP-N-acetyl-D-mannosamine + N-Acetyl-beta-D-mannosaminyl-1,4-N-acetyl-D- glucosaminyldiphosphoundecaprenol <=> 2 UDP + 2 H+ + beta-D-ManNAc-(1->3)-beta-D-ManNAc-(1->4)-beta-D-ManNAc-(1->4)-alpha-D-GlcNAc-PP-Und (rxn60656)